S100a9
Organism: Rattus norvegicus
Protein name: Protein S100-A9

Receptors in cell-cell communication lists:
Ager (Advanced glycation end product-specific receptor): listed by ConnectomeDB2025; inferred from the human pair; PMID 28504650
Alcam (CD166 antigen): listed by ConnectomeDB2025; inferred from the human pair; PMID 27151304
Bsg (Basigin): listed by ConnectomeDB2025; inferred from the human pair; PMID 27388991
Cd14 (Monocyte differentiation antigen CD14): listed by ConnectomeDB2025; inferred from the human pair; PMID 27228163
Cd33: listed by ConnectomeDB2025; inferred from the human pair; PMID 24216507
Cd36 (Platelet glycoprotein 4): listed by ConnectomeDB2025; inferred from the human pair; PMID 11141076
Cd68: listed by ConnectomeDB2025; PMID 27312849
Cd69: listed by ConnectomeDB2025; inferred from the human pair; PMID 26296369
Mcam (Cell surface glycoprotein MUC18): listed by ConnectomeDB2025; inferred from the human pair; PMID 27151304
Tlr4 (Toll-like receptor 4): listed by ConnectomeDB2025; inferred from the human pair; PMID 17767165, 28137827